brucine N-oxide
organism not stated, Comparative Toxicogenomics Database, MeSH C083067

Interactions in context:
- brucine N-oxide results in increased reduction of [CAT protein co-treated with NADP co-treated with Flavin-Adenine Dinucleotide] (PMID 11765140)
